Protein: Psma1 (proteasome subunit alpha 1)
Species: Mus musculus
Database: PhosphoSitePlus regulatory sites
Protein type: EC 3.4.25.1; Protease; Proteasome complex
UniProt: Q9R1P4

Modified sites with a known effect (2):
- K30 acetylation: EYAMEAVkQGSATVG | domain Proteasome | function: protein degradation | PMID 24037710
- K115 acetylation: LVSLIGSkTQIPTQR | domain Proteasome | function: protein degradation | PMID 24037710
